Organism: Homo sapiens
Source: CORUM
Cell line: MCF-7 cells
Purification: coimmunoprecipitation; gst pull down
Reference: PMID 16314411

Subunits (2):
- ESR1 (estrogen receptor 1): Estrogen receptor
- UBE3A (ubiquitin protein ligase E3A): Ubiquitin-protein ligase E3A

Complex: ESR1-UBE3A complex
UBE3A (E6-AP) possesses two separable independent functions, as both a coactivator of nuclear hormone receptors and as ubiquitin-protein ligase.
Synonyms: ESR1-E6AP complex
Functions: nucleus; response to estradiol; cellular response to hormone stimulus; positive regulation of DNA-templated transcription
Drugs: Using luciferase reporter gene experiments in HeLa cells, it was shown that estradiol (E2) increases the activity of the ESR1-UBE3A complex (PMID: 9891052).
